Pathway figure: EndMT Regulation by Small RNAs in Diabetes-Associated Fibrotic Conditions: Potential Link With Oxidative Stress
Paper: EndMT Regulation by Small RNAs in Diabetes-Associated Fibrotic Conditions: Potential Link With Oxidative Stress. Roberta Giordo, et al. Front Cell Dev Biol. 2021;9:683594. PMC8170089, F2
Text mining of the figure suggests these Homo sapiens genes: SMAD7, SMAD3, PTEN, CDH1, ADIPOR2, MAPK7, NPAS3

Caption: Pro-fibrotic miRNAs in diabetic complications. TGF-β increases miR-21 expression through Smad3 activation. miR-21 expression is also directly increased by TGF-β and high glucose. miR-21 can in turn activates EndMT through releasing PTEN of Smad7 inhibition (red arrow). Indeed, both PTEN and SMAD7 are negative regulators of EndMT via the Akt and TGF-β1/Smad3 signaling respectively. SMAD7 can also suppress fibrosis by down-regulating the pro-fibrotics miR-21 and miR-192, and up-regulating the anti-fibrotic miR-29b. miR451 triggers EndMT by blocking AMPK, an inhibitor of the TGF-β/SMAD pathway. miR-449a induces EndMT by inhibiting AdipoR2 and E-cadherin interaction in the lipid rafts. miR-374b plays its profibrotic activity by releasing MAPK7/ERK5-mediated EndMT inhibition. Finally, miR-122 activates EndMT via the neuronal PAS domain protein 3 (NPAS3). Pro-fibrotic miRNAs are shown in dark, anti-fibrotic miRNAs in red.
